EC 3.1.1.56: methylumbelliferyl-acetate deacetylase (BRENDA)
BRENDA pathways: formaldehyde oxidation
KEGG pathways: Aminobenzoate degradation; Methane metabolism; Microbial metabolism in diverse environments
MetaCyc pathways: formaldehyde oxidation II (glutathione-dependent); paraoxon degradation

Protein:
- Saccharomyces cerevisiae, Homo sapiens, Bos indicus, Bos taurus, Neisseria gonorrhoeae [Degrassi 1999, Okada 1988, Alonso 1991, Matsuo 1985, Varki 1986, Lee 1986a, Lee 1986b, Lama 1996, Wu 2009, Potter 2009, Kazmierczak 2013]
- 2 new variants of enzyme; Homo sapiens [Weidinger 1988]
- 3 isoenzymes: Es D1, Es D2-1, Es D2; Homo sapiens [Hopkinson 1973]
- C57BL/6, female, healthy or with experimental autoimmune uveoretinitis (EAU); Mus musculus [Okunuki 2008]
- healthy individuals or patients with endogenous uveitis; Homo sapiens [Okunuki 2008]
- river water buffalo; Bubalus bubalis [Lama 1996]

Natural substrates and products:
- the enzyme catalyses the hydrolysis of S-formylglutathione, a role in formaldehyde detoxification is possible; Saccharomyces cerevisiae [Degrassi 1999]
- 4-methylumbelliferyl acetate + H2O -> 4-methylumbelliferone + acetate; Saccharomyces cerevisiae, Homo sapiens [Degrassi 1999, Okada 1988, Hopkinson 1973, Weidinger 1988, Alonso 1991, Matsuo 1985, Lee 1986a]
- 4-methylumbelliferyl acetate + H2O -> 4-methylumbelliferone + acetate (esterase D is identical to sialic acid-specific O-acetylesterase, which appears to be involved in the recycling of O-acetylated sialic acid molecules); Homo sapiens [Varki 1986]
- 4-methylumbelliferyl acetate + H2O -> 4-methylumbelliferone + acetate (hydrolysis via formation of covalent, negatively charged enzyme-substrate tetrahydral intermediate: nucleophilic attack of S149 on carbonyl moiety after activation by H260, intermediate stabilized in oxyanion hole by M150 and L54, H260 stabilized by D226, release of alcohol followed by nucleophilic attack of water molecule at the acidic moiety and release of acetate); Homo sapiens [Wu 2009]
- 4-methylumbelliferyl acetate + H2O -> 4-methylumbelliferone + acetate (phenotype Es-D); Bos taurus, Bubalus bubalis, Bos indicus [Lama 1996]

Substrates and products:
- acts on short chain acyl esters of 4-methylumbelliferone, but not on naphthyl, indoxyl or thiocholine esters; Homo sapiens [Hopkinson 1973]
- 1-naphthyl acetate + H2O -> 1-naphthol + acetate; Saccharomyces cerevisiae, Homo sapiens [Degrassi 1999, Matsuo 1985]
- 1-naphthyl acetate + H2O -> 1-naphthol + acetate (phenotype Es-B, but not Es-D); Bos taurus, Bubalus bubalis, Bos indicus [Lama 1996]
- 1-naphthyl butyrate + H2O -> 1-naphthol + butyrate (phenotype Es-B, but not Es-D); Bos taurus, Bubalus bubalis, Bos indicus [Lama 1996]
- 2-naphthyl acetate + H2O -> 2-naphthol + acetate; Homo sapiens [Matsuo 1985]
- 4-methylumbelliferyl acetate + H2O -> 4-methylumbelliferone + acetate; Homo sapiens [Varki 1986]
- 4-methylumbelliferyl acetate + H2O -> 4-methylumbelliferone + acetate (2 min, 25°C, pH 7.4; product: reaction stop by citric acid, quantification at 460 nm); Homo sapiens [Wu 2009]
- 4-methylumbelliferyl butyrate + H2O -> 4-methylumbelliferone + butyrate; Homo sapiens [Hopkinson 1973, Matsuo 1985]
- 4-methylumbelliferyl butyrate + H2O -> 4-methylumbelliferone + butyrate (two electrophoretic phenotypes: Es-B and Es-D); Bos taurus, Bubalus bubalis, Bos indicus [Lama 1996]
- 4-methylumbelliferyl propionate + H2O -> 4-methylumbelliferone + propionate (Es-D); Bos taurus, Bubalus bubalis, Bos indicus [Lama 1996]
- 4-nitrophenyl acetate + H2O -> 4-nitrophenol + acetate; Homo sapiens [Matsuo 1985, Varki 1986]
- 4-nitrophenyl butyrate + H2O -> 4-nitrophenol + butyrate; Homo sapiens [Matsuo 1985]
- carboxyfluorescein diacetate + H2O -> ?; Saccharomyces cerevisiae [Degrassi 1999]
- carboxyfluorescin diacetate + H2O -> ?; Saccharomyces cerevisiae [Degrassi 1999]
- naphthyl acetate + H2O -> naphthol + acetate; Homo sapiens [Lee 1986a]
- p-nitrophenyl acetate + H2O -> p-nitrophenol + acetate; Saccharomyces cerevisiae [Degrassi 1999]
- S-formylglutathione + H2O -> formate + glutathione; Saccharomyces cerevisiae [Degrassi 1999]

Inhibitors (-):
- relatively insensitive to: 4-nitrophenyl phosphate and acetozolamide; Homo sapiens [Hopkinson 1973]
- CuSO4 (Es-D, not Es-B); Bos indicus, Bos taurus, Bubalus bubalis [Lama 1996]
- cystamine (inhibits Es-D activity and changes the electrophoretic mobility of Es-B); Bos indicus, Bos taurus, Bubalus bubalis [Lama 1996]
- Dansylglutamylglycylarginyl chloromethyl ketone (weak); Homo sapiens [Varki 1986]
- diisopropyl fluorophosphate; Homo sapiens [Varki 1986]
- F-; Homo sapiens [Varki 1986]
- F- (NaF, weak); Homo sapiens [Okada 1988, Lee 1986a]
- HgCl2; Homo sapiens [Okada 1988, Varki 1986, Lee 1986a]
- HgCl2 (Es-B and Es-D); Bos indicus, Bos taurus, Bubalus bubalis [Lama 1996]
- iodoacetamide (Es-D, not Es-B); Bos indicus, Bos taurus, Bubalus bubalis [Lama 1996]
- iodoacetamide (weak); Homo sapiens [Varki 1986]
- NEM; Homo sapiens [Okada 1988]
- oxidized glutathione (Es-D, not Es-B); Bos indicus, Bos taurus, Bubalus bubalis [Lama 1996]
- PCMB; Homo sapiens [Okada 1988, Varki 1986, Lee 1986a]
- PCMB (Es-B and Es-D); Bos indicus, Bos taurus, Bubalus bubalis [Lama 1996]
- phenylmethylsulfonyl fluoride; Homo sapiens [Varki 1986]
- phenylmethylsulfonyl fluoride (weak); Homo sapiens [Lee 1986a]

KM:
- 0.01 mM for 4-yethylumbelliferyl acetate (pH 6.0, 23°C); Homo sapiens [Lee 1986a]
- 0.022 mM for 4-yethylumbelliferyl acetate (25°C, isoenzymes Es D1 and Es D2); Homo sapiens [Okada 1988]
- 0.03 mM for 4-yethylumbelliferyl acetate (pH 5.2, 37°C, isoenzymes Es D1 and Es D2); Homo sapiens [Matsuo 1985]
- 0.056 mM for carboxyfluorescin diacetate (pH 7.0, 37°C); Saccharomyces cerevisiae [Degrassi 1999]
- 0.067 mM for 4-Methylumbelliferyl butyrate (pH 5.2, 37°C, isoenzymes Es D1 and Es D2); Homo sapiens [Matsuo 1985]
- 0.076 mM for 4-yethylumbelliferyl acetate (pH 7.0, 37°C); Saccharomyces cerevisiae [Degrassi 1999]
- 0.35 mM for p-nitrophenyl acetate (pH 7.0, 37°C); Saccharomyces cerevisiae [Degrassi 1999]
- 0.55 mM for 4-nitrophenyl butyrate (pH 5.2, 37°C, isoenzyme Es D1n); Homo sapiens [Matsuo 1985]
- 0.83 mM for 4-nitrophenyl butyrate (pH 5.2, 37°C, isoenzyme Es D2); Homo sapiens [Matsuo 1985]
- 0.86 mM for 1-naphthyl acetate (pH 7.0, 37°C); Saccharomyces cerevisiae [Degrassi 1999]
- 0.88 mM for S-formylglutathione (pH 7.0, 30°C); Saccharomyces cerevisiae [Degrassi 1999]
- 0.9 mM for 4-nitrophenyl acetate (pH 5.2, 37°C, isoenzymes Es D1 and Es D2); Homo sapiens [Matsuo 1985]
- 1.7 mM for Naphthyl acetate (pH 6.0, 23°C); Homo sapiens [Lee 1986a]
- 2.5 mM for 1-naphthyl acetate (pH 5.2, 37°C, isoenzyme Es D1); Homo sapiens [Matsuo 1985]
- 2.9 mM for 2-naphthyl acetate (pH 5.2, 37°C, isoenzyme Es D2); Homo sapiens [Matsuo 1985]
- 3.1 mM for 1-naphthyl acetate (pH 5.2, 37°C, isoenzyme Es D2); Homo sapiens [Matsuo 1985]
- 4 mM for 2-naphthyl acetate (pH 5.2, 37°C, isoenzyme Es D1); Homo sapiens [Matsuo 1985]

Specific activity:
- 11 µmol/min/mg; Saccharomyces cerevisiae [Degrassi 1999]

Function:
- malfunction (an estD mutant is found to be susceptible to nitrite and to S-nitrosoglutathione. This mutant is also unable to infect and survive within human cervical epithelial cells, and it shows reduced ability to form a biofilm on these cells); Neisseria gonorrhoeae [Potter 2009]

Source tissue:
- proteomic analysis of bone marrow and peripheral blood mononuclear cells in acute myeloid leukemia patients and healthy subjects; Homo sapiens [Kazmierczak 2013]
- blood serum (IgG1 autoantibodies detected in mice with experimental autoimmune uveoretinitis); Mus musculus [Okunuki 2008]
- blood serum (autoantibodies detectable in patients with Behcets disease (BD, 25%), Vogt-Koyanagi-Harada disease (VKH, 25%), and sarcoidosis (17.6%)); Homo sapiens [Okunuki 2008]
- bone marrow cell; Homo sapiens [Kazmierczak 2013]
- brain; Homo sapiens [Hopkinson 1973, Wu 2009]
- erythrocyte; Homo sapiens [Okada 1988, Hopkinson 1973, Matsuo 1985, Varki 1986, Lee 1986a]
- gonad; Homo sapiens [Hopkinson 1973]
- heart; Homo sapiens [Hopkinson 1973]
- intestine; Homo sapiens [Hopkinson 1973]
- kidney; Homo sapiens [Hopkinson 1973, Lee 1986a]
- leukocyte; Homo sapiens [Hopkinson 1973]
- liver; Homo sapiens [Hopkinson 1973, Lee 1986a]
- lung; Homo sapiens [Hopkinson 1973]
- peripheral blood mononuclear cell; Homo sapiens [Kazmierczak 2013]
- retina (retinal autoantigen); Mus musculus [Okunuki 2008]
- skeletal muscle; Homo sapiens [Hopkinson 1973]
- spleen; Homo sapiens [Hopkinson 1973]

Post-translational modification:
- isoenzymes contain very little if any carbohydrate; Homo sapiens [Matsuo 1985]

Variants:
- D226A (4.3% of wild-type activity); Homo sapiens [Wu 2009]
- D226N (9% of wild-type activity); Homo sapiens [Wu 2009]
- H260A (3% of wild-type activity); Homo sapiens [Wu 2009]
- H260Q (1.3% of wild-type activity); Homo sapiens [Wu 2009]
- L54A (83% of wild-type activity); Homo sapiens [Wu 2009]
- M150 (162% of wild-type activity, possibly due to reduced steric hindrance); Homo sapiens [Wu 2009]
- S149A (catalytically inactive); Homo sapiens [Wu 2009]
- S149T (1.3% of wild-type activity); Homo sapiens [Wu 2009]

Subunits:
- dimer (2 * 35000, isoenzyme Es D1 and Es D2, SDS-PAGE with or without 2-mercaptoethanol); Homo sapiens [Okada 1988]
- dimer (homodimeric forms: Es D1 and Es D2, heterodimeric form: Es D2-1, two-dimensional isoelectric focusing); Homo sapiens [Alonso 1991]
- monomer (1 * 34000, isoenzyme Es D1 and Es D2, SDS-PAGE); Homo sapiens [Matsuo 1985]

Molecular weight:
- 27000 Da (isoenzyme Es D1 and Es D2, gel filtration); Homo sapiens [Matsuo 1985]
- 31800 Da (theoretical); Mus musculus, Homo sapiens [Okunuki 2008]
- 34000 Da (1 * 34000, isoenzyme Es D1 and Es D2, SDS-PAGE); Homo sapiens [Matsuo 1985]
- 35000 Da (2 * 35000, isoenzyme Es D1 and Es D2, SDS-PAGE with or without 2-mercaptoethanol); Homo sapiens [Okada 1988]
- 40000 Da (gel filtration); Saccharomyces cerevisiae [Degrassi 1999]
- 76000 Da (isoenzyme Es D1 and Es D2, gel filtration); Homo sapiens [Okada 1988]

pH optimum:
- 5-5.5 (methylumbelliferyl acetate, methylumbelliferyl butyrate); Homo sapiens [Hopkinson 1973]
- 8; Homo sapiens [Matsuo 1985]

pH range:
- 5-9.5 (pH 5: about 40% of activity maximum, pH 9.5: about 30% of activity maximum); Homo sapiens [Varki 1986]
- 7; Saccharomyces cerevisiae [Degrassi 1999]

Temperature optimum:
- 50 °C; Saccharomyces cerevisiae [Degrassi 1999]

pI:
- 5 (isoelectric focusing); Saccharomyces cerevisiae [Degrassi 1999]
- 6.7 (theoretical); Mus musculus, Homo sapiens [Okunuki 2008]

Thermal stability:
- 40 °C (15 min, about 25% loss of activity); Homo sapiens [Varki 1986]
- 50 °C (15 min, about 40% loss of activity); Homo sapiens [Varki 1986]
- 70 °C (15 min, about 75% loss of activity); Homo sapiens [Varki 1986]

Organic solvents:
- Es-B and Es-D are not affected by acetaloamide, EDTA, eserine sulfate and NaF; Bos taurus, Bubalus bubalis, Bos indicus [Lama 1996]

Crystal structure:
- hanging drop: 16°C, 3 days, reservoir solution: sodium citrate pH 5.6, 200 mM ammonium acetate, 30% (w/v) polyethylene glycol (PEG) 4000, crystal: space group P2(1), unit cell parameters: a: 51.54, b: 70.72, c: 65.01, alpha: 90°, beta: 108.84°, gamma: 90°, 2 molecules in the asymmetric unit, molecular replacement using PDB: 1PV1, co-crystallization and soaking with substrate failed, structure: several insertions in canonical alpha/beta-hydrolase fold, GxSxG motif, active site in positively charged cleft including residues S149, D226, and H260, and aromatic residues (H148, F172 W183, F228, H260, Y262) lined at the surface, catalysis mediated by residues S153, H264, and D230, oxyanion hole formed by e.g. L54 and M150; Homo sapiens [Wu 2009]

Cloning:
- from brain cDNA in pMCSG7 for inducible expression with N-terminal hexa-His-tag in Escherichia coli BL21(DE3); Homo sapiens [Wu 2009]

Purification:
- by nickel-affinity chromatography (elution: 300 mM imidazole) followed by cleavage of His-tag by tobacco etch virus (TEV) protease, a second nickel-affinity chromatography, and size-exclusion chromatography (Superdex G75) in presence of 1 mM dithiothreitol; Homo sapiens [Wu 2009]
- isoenzyme Es D1 and Es D2; Homo sapiens [Okada 1988, Matsuo 1985]
- partial, esterase D is identical to sialic acid-specific O-acetylesterase; Homo sapiens [Varki 1986]

Application:
- diagnostics (assisting early retinoblastoma diagnosis); Homo sapiens [Wu 2009]
- diagnostics (esterase D and gamma 1 actin level might predict results of induction therapy and be used as biomarker in patients with acute myeloid leukemia without and with maturation); Homo sapiens [Kazmierczak 2013]
- medicine enzyme should serve as a genetic marker of retinoblstome; Homo sapiens [Lee 1986b]
- molecular biology (studying the physiological role); Homo sapiens [Wu 2009]

Names used:
- ESD; Homo sapiens [Wu 2009]
- estD; Neisseria gonorrhoeae [Potter 2009]
- EsteD; Mus musculus, Homo sapiens [Okunuki 2008]
- esterase D; Homo sapiens, Mus musculus, Neisseria gonorrhoeae [Wu 2009, Okunuki 2008, Potter 2009, Kazmierczak 2013]
- S-formylglutathione hydrolase; Homo sapiens [Wu 2009]

References:
[Degrassi 1999] Degrassi, G.; Uotila, L.; Klima, R.; Venturi, V. Purification and properties of an esterase from the yeast Saccharomyces cerevisiae and identification of the encoding gene (1999), Appl. Environ. Microbiol., 65, 3470-3472.
[Okada 1988] Okada, Y.; Wakabayashi, K. Purification and characterization of esterases D-1 and D-2 from human erythrocytes (1988), Arch. Biochem. Biophys., 263, 130-136.
[Hopkinson 1973] Hopkinson, D.A.; Mestriner, M.A.; Cortner, J.; Harris, H. Esterase D: a new human polymorphism (1973), Ann. Hum. Genet., 37, 119-137.
[Weidinger 1988] Weidinger, S.; Henke, J. Two new esterase D (ESD) variants revealed by isoelectric focusing in agarose gel (1988), Electrophoresis, 9, 429-432.
[Alonso 1991] Alonso, A.; Visedo, G.; Sancho, M.; Fernandez-Piqueras, J. Identification of human esterase D subunits from the homodimeric and heterodimeric forms of five phenotypes by a new two-dimensional isoelectric focusing method (1991), Electrophoresis, 12, 348-351.
[Matsuo 1985] Matsuo, K.; Kobayashi, K.; Hagiwara, K.; Kajii, T. Purification and characterization of esterases D1 and D2 from human erythrocytes. Evidence that they are monomers (1985), Eur. J. Biochem., 153, 217-222.
[Varki 1986] Varki, A.; Muchmore, E.; Diaz, S. A sialic acid-specific O-acetylesterase in human erythrocytes: possible identity with esterase D, the genetic marker of retinoblastomas and Wilson disease (1986), Proc. Natl. Acad. Sci. USA, 83, 882-886.
[Lee 1986a] Lee, W.H.; Wheatley, W.; Benedict, W.F.; Huang, C.M. Purification, biochemical characterization, and biological function of human esterase D (1986), Proc. Natl. Acad. Sci. USA, 83, 6790-6794.
[Lee 1986b] Lee, E.Y.H.; Lee, W.H. Molecular cloning of the human esterase D gene, a genetic marker of retinoblastoma (1986), Proc. Natl. Acad. Sci. USA, 83, 6337-6341.
[Lama 1996] Lama, S.N.D.; Lama, M.A.D.; Mestriner, M.A.; Mortari, N. Esterase D polymorphism and partial characterization of red blood cell esterases in cattle and buffalo populations (1996), Braz. J. Genet., 19, 243-248.
[Wu 2009] Wu, D.; Li, Y.; Song, G.; Zhang, D.; Shaw, N.; Liu, Z.J. Crystal structure of human esterase D: a potential genetic marker of retinoblastoma (2009), FASEB J., 23, 1441-1446.
[Okunuki 2008] Okunuki, Y.; Usui, Y.; Kezuka, T.; Hattori, T.; Masuko, K.; Nakamura, H.; Yudoh, K.; Goto, H.; Usui, M.; Nishioka, K.; Kato, T.; Takeuchi, M. Proteomic surveillance of retinal autoantigens in endogenous uveitis: implication of esterase D and brain-type creatine kinase as novel autoantigens (2008), Mol. Vis., 14, 1094-1104.
[Potter 2009] Potter, A.J.; Kidd, S.P.; Edwards, J.L.; Falsetta, M.L.; Apicella, M.A.; Jennings, M.P.; McEwan, A.G. Esterase D is essential for protection of Neisseria gonorrhoeae against nitrosative stress and for bacterial growth during interaction with cervical epithelial cells (2009), J. Infect. Dis., 200, 273-278.
[Kazmierczak 2013] Kazmierczak, M.; Luczak, M.; Lewandowski, K.; Handschuh, L.; Czyz, A.; Jarmuz, M.; Gniot, M.; Michalak, M.; Figlerowicz, M.; Komarnicki, M. Esterase D and gamma 1 actin level might predict results of induction therapy in patients with acute myeloid leukemia without and with maturation (2013), Med. Oncol., 30, 725.